MNXR105436: Vesicular transport

Reaction: CDP-choline [side 1] = CDP-choline [side 2]
Mass and charge balanced. Transport between compartments.

The same reaction in each source database:
- BiGG r1159 (Vesicular transport): CDPcholine C14H25N4O11P2 [endoplasmic reticulum] = CDPcholine C14H25N4O11P2 [cytosol]
- VMH r1159: CDPcholine [cytosol] => CDPcholine [endoplasmic reticulum]
